ModelSEED biochemistry: compounds

alpha-L-colitosyl-[1->2]-beta-D-galactosyl-[1->3]-N-acetyl-beta-D-glucosaminyl-[1->3]-alpha-D-galactosyl-[1->3]-N-acetyl-D-galactosamine (cpd33850): formula C34H58N2O24, charge 0, mass 878.831; SMILES CC(=O)N[C@@H]1[C@@H](O[C@H]2O[C@H](CO)[C@H](O)[C@H](O[C@@H]3O[C@H](CO)[C@@H](O)[C@H](O[C@@H]4O[C@H](CO)[C@H](O)[C@H](O)[C@H]4O[C@@H]4O[C@@H](C)[C@@H](O)C[C@@H]4O)[C@H]3NC(C)=O)[C@H]2O)[C@@H](O)[C@@H](CO)O[C@H]1O; InChIKey NXVBEBMQKUAPPU-XCMWOKOZSA-N; synonyms Escherichia coli serotype O:55 O antigen repeat unit; Escherichia coli serotype O:55/Salmonella enterica serotype O:50 O antigen repeat unit (Greenside); Salmonella enterica group Z O antigen repeat unit; alpha-L-Col-(1->2)-beta-D-Gal-(1->3)-beta-D-GlcNAc-(1->3)-alpha-D-Gal-(1->3)-GalNAc; alpha-L-colitosyl-(1->2)-beta-D-galactosyl-(1->3)-N-acetyl-beta-D-glucosaminyl-(1->3)-alpha-D-galactosyl-(1->3)-N-acetyl-beta-D-galactosamine; MetaCyc CPD-18918; reaction: GDP + alpha-L-colitosyl-[1->2]-beta-D-galactosyl-[1->3]-N-acetyl-beta-D-glucosaminyl-[1->3]-alpha-D-galactosyl-[1->3]-N-acetyl-D-galactosamine => GDP-L-colitose + beta-D-galactosyl-[1->3]-N-acetyl-beta-D-glucosaminyl-[1->3]-alpha-D-galactosyl-[1->3]-N-acetyl-D-galactosamine (rxn41117)
core oligosaccharide (E. coli R3 core type) (cpd33852): formula C67H108O64P2, charge -6, mass 1999.499; SMILES O=C([O-])[C@@]1(O[C@@H]2C[C@](O)(C(=O)[O-])O[C@H]([C@H](O)CO)[C@@H]2O[C@H]2O[C@H]([C@@H](O)CO)[C@@H](OP(=O)([O-])[O-])[C@H](O[C@@H]3O[C@H]([C@H](O)CO[C@H]4O[C@H]([C@@H](O)CO)[C@@H](O)[C@H](O)[C@@H]4O)[C@@H](OP(=O)([O-])[O-])[C@H](O[C@H]4O[C@H](CO)[C@@H](O)[C@H](O[C@H]5O[C@H](CO)[C@@H](O[C@@H]6O[C@H](CO)[C@H](O)[C@H](O)[C@H]6O)[C@H](O)[C@H]5O[C@H]5O[C@H](CO)[C@H](O)[C@H](O)[C@H]5O[C@H]5O[C@H](CO)[C@H](O)[C@H](O)[C@H]5O)[C@H]4O)[C@@H]3O)[C@@H]2O)C[C@@H](O)[C@@H](O)[C@@H]([C@H](O)CO)O1; InChIKey VGPYKPFQJCNKMI-QMUCQOOPSA-H; MetaCyc CPD-21361
ambiguine M (cpd33853): formula C26H31ClN2O2, charge 0, mass 438.996; SMILES [C-]#[N+][C@]12C[C@@H](O)C(C)(C)c3[nH]c4cccc5c4c3[C@]1(O)[C@H](C[C@@H](Cl)[C@]2(C)C=C)C5(C)C; InChIKey JUZKIODJYIMVBI-INSWYDPJSA-N; MetaCyc CPD-20786
5-methoxybenzimidazolyl methylcobamide (cpd33854): formula C62H89CoN13O15P, charge 0, mass 1346.367; SMILES COc1ccc2c(c1)[n+]1cn2[C@H]2O[C@H](CO)[C@@H](OP(=O)([O-])O[C@H](C)CNC(=O)CC[C@@]3(C)C4=C(C)C5=[N+]6C(=CC7=[N+]8C(=C(C)C9=[N+]%10[C@@](C)([C@@H]([C@@H]3CC(N)=O)[N]4[Co-3]68%101[CH3])[C@@](C)(CC(N)=O)[C@@H]9CCC(N)=O)[C@@](C)(CC(N)=O)[C@@H]7CCC(N)=O)C(C)(C)[C@@H]5CCC(N)=O)[C@H]2O; InChIKey UYWMRHPUIKQQCC-STRHOJQKSA-L; synonyms Coalpha-[alpha-(5-methoxybenzimidazolyl)]-Cobeta-methylcobamide; MetaCyc CPD-20877
1,2-dimyristoyl-phosphatidyl-ethanolamine (cpd33856): formula C33H66NO8P, charge 0, mass 635.86; SMILES CCCCCCCCCCCCCC(=O)OC[C@H](COP(=O)([O-])OCC[NH3+])OC(=O)CCCCCCCCCCCCC; InChIKey NEZDNQCXEZDCBI-WJOKGBTCSA-N; synonyms phosphatidylethanolamine (ditetradecanoyl, n-C14:0); MetaCyc CPD-17087
4,5-dihydrofarnesyl diphosphate (cpd33857): formula C15H24O7P2, charge -2, mass 377.29; SMILES CC(C)=CCC/C(C)=C/C=C/C(C)=C/COP(=O)([O-])OP(=O)([O-])O; InChIKey VWUIKNIMFVYWDA-KYPPLYASSA-L; MetaCyc CPD-20096
rosamicin (cpd33858): formula C31H52NO9, charge 1, mass 582.753; SMILES CC[C@H]1OC(=O)C[C@@H](O)[C@H](C)[C@@H](O[C@H]2O[C@H](C)C[C@H]([NH+](C)C)[C@H]2O)[C@@H](CC=O)C[C@@H](C)C(=O)/C=C/C2(C)OC2[C@@H]1C; InChIKey IUPCWCLVECYZRV-PJIGYSDQSA-O; MetaCyc CPD-18070; reaction: NADPH + O2 + H+ + 20-dihydrorosamicin => 2 H2O + NADP + rosamicin (rxn47272)
2-thioribothymidine (cpd33861): formula C10H14N2O5S, charge 0, mass 274.291; SMILES Cc1cn([C@@H]2O[C@H](CO)[C@@H](O)[C@H]2O)c(=S)[nH]c1=O; InChIKey SNNBPMAXGYBMHM-JXOAFFINSA-N; synonyms 5-methyl-2-thiouridine; m5s2U; s2T; MetaCyc CPD-20074
Ac (cpd33862): MetaCyc GLYCO-CT-ACETYL
1-(beta-D-ribofuranosyl)thymine (cpd33863): formula C10H14N2O6, charge 0, mass 258.23; SMILES Cc1cn([C@@H]2O[C@H](CO)[C@@H](O)[C@H]2O)c(=O)[nH]c1=O; InChIKey DWRXFEITVBNRMK-JXOAFFINSA-N; synonyms 5-methyluridine; ribosylthymidine; ribothymidine; thymine riboside; MetaCyc CPD-15123
5-oxo-L-prolyl-L-glutamine (cpd33864): formula C10H14N3O5, charge -1, mass 256.238; SMILES NC(=O)CCC(NC(=O)[C@@H]1CCC(=O)N1)C(=O)[O-]; InChIKey ILAITOFTZJRIFJ-ZBHICJROSA-M; synonyms L-pyroglutamyl-L-glutamine; MetaCyc CPD-20362
6G-di-beta-D-fructofuranosylsucrose (cpd33868): formula C24H42O21, charge 0, mass 666.583; SMILES OC[C@H]1O[C@@](CO)(OC[C@H]2O[C@H](O[C@]3(CO[C@]4(CO)O[C@H](CO)[C@@H](O)[C@@H]4O)O[C@H](CO)[C@@H](O)[C@@H]3O)[C@H](O)[C@@H](O)[C@@H]2O)[C@@H](O)[C@@H]1O; InChIKey UXTMRPZZCGCJKS-DLQNOBSRSA-N; MetaCyc CPD-16460; reaction: 2 1F-beta-D-Fructosylsucrose <=> Sucrose + 6G-di-beta-D-fructofuranosylsucrose (rxn40700)
15-decarboxymethyl-epsilon-rhodomycinone (cpd33869): formula C20H18O7, charge 0, mass 370.358; SMILES CC[C@]1(O)CC2=C(C(=O)c3c(c(O)c4cccc(O)c4c3O)C2=O)[C@@H](O)C1; InChIKey MVERVKUKHLKPSJ-YBTHPKLGSA-N; MetaCyc CPD-15788; reaction: H+ + 15-demethoxy-epsilon-rhodomycinone => CO2 + 15-decarboxymethyl-epsilon-rhodomycinone (rxn41198)
(31R)-8-ethyl-12-methylbacteriochlorophyll c (cpd33871): formula C49H60MgN4O4, charge 0, mass 792.334; SMILES CCC1=C(C)C2=Cc3c([C@@H](C)O)c(C)c4[n]3[Mg]35<-[N]2=C1C=c1c(C)c2c([n]13)=C(CC2=O)C1=[N]->5C(=C4C)[C@@H](C)[C@@H]1CCC(=O)OC/C=C(\C)CC/C=C(\C)CCC=C(C)C; MetaCyc CPD-18859; reaction: H+ + Farnesyldiphosphate + (31R)-8-ethyl-12-methylbacteriochlorophyllide c <=> PPi + (31R)-8-ethyl-12-methylbacteriochlorophyll c (rxn43281)
phosphatidylglycerol (1-myristoyl, 2-cis-9,10-methylene hexadecanoyl) (cpd33872): formula C37H70O10P, charge -1, mass 705.928; SMILES CCCCCCCCCCCCCC(=O)OC[C@H](COP(=O)([O-])OC[C@@H](O)CO)OC(=O)CCCCCCCC1CC1CCCCCC; InChIKey GNWIBIDKLVNWES-ZZFZTORUSA-M; MetaCyc CPD-18405
puromycin A (cpd33873): formula C22H27N7O6, charge 0, mass 485.499; SMILES COc1ccc(/C=C(\N)C(=O)N[C@H]2[C@@H](O)[C@H](n3cnc4c(N(C)C)ncnc43)O[C@@H]2CO)cc1O; InChIKey UKSNPQPAROIFBP-NDHCZCPUSA-N; MetaCyc CPD-15353
a dimer of adjacent thymidine and 2'-deoxycytidine in DNA (cpd33875): formula C19H23N5O17P3R2, charge -3; SMILES *OP(=O)([O-])OC[C@H]1O[C@@H]2C[C@@H]1OP(=O)([O-])OC[C@H]1O[C@H](C[C@@H]1OP(=O)([O-])O*)N1C(=O)N=C(N)[C@@H]3[C@H]1[C@@H]1N2C(=O)NC(=O)[C@]31C; MetaCyc CPD-20744; reaction: hn + a dimer of adjacent thymidine and 2'-deoxycytidine in DNA <=> adjacent thymidine-2'-deoxycytidine in DNA (rxn44964)
MIPC-3 (C24) (cpd33877): formula C54H105NO18P, charge -1, mass 1087.393; SMILES CCCCCCCCCCCCCCCCCCCCCC[C@H](O)C(=O)N[C@@H](COP(=O)([O-])O[C@@H]1[C@H](O)[C@H](O)[C@@H](O)[C@H](O)[C@H]1O[C@@H]1O[C@H](CO)[C@@H](O)[C@H](O)[C@@H]1O)[C@H](O)[C@H](O)CCCCCCCCCCCCCC; InChIKey HVXJHKJMUGDFHR-PQEUPXAUSA-M; synonyms MIPC-C (C24); Man-beta1-2-Ins-1-P-Cer(t18:0/2-OH-24:0); mannosylinositol phosphorylceramide C (18:0/24:0); mannosylinositol phosphorylceramide C (C24); MetaCyc CPD-16393
(S)-3-aminotridecan-4-one (cpd33878): formula C13H28NO, charge 1, mass 214.37; SMILES CCCCCCCCCC(=O)[C@@H]([NH3+])CC; InChIKey CHUUFNGUFRWICF-LBPRGKRZSA-O; synonyms Am-CAI-1; MetaCyc CPD-17490; reaction: H+ + (S)-2-Aminobutanoate + Decanoyl-CoA <=> CoA + CO2 + (S)-3-aminotridecan-4-one (rxn42772)
5-hydroxycamptothecin (cpd33879): formula C20H16N2O5, charge 0, mass 364.357; SMILES CC[C@@]1(O)C(=O)OCc2c1cc1n(c2=O)C(O)c2cc3ccccc3nc2-1; InChIKey UVFJKPZCWNNEPS-OZBJMMHXSA-N; MetaCyc CPD-21275
cyanocycline A (cpd33880): formula C22H26N4O5, charge 0, mass 426.471; SMILES COC1=C(C)C(=O)C2=C(C1=O)C(CO)N1C(C#N)C3CC4C(C1C2N1CCOC41)N3C; InChIKey KDWXMIJUXUSUMZ-UHFFFAOYSA-N; MetaCyc CPD-18027
hydroxy-trans-mycolate (M. tuberculosis) (cpd33882): formula C84H165O4, charge -1, mass 1239.225; SMILES CCCCCCCCCCCCCCCCCCCCCC[C@@H](C(=O)[O-])[C@H](O)CCCCCCCCCCCCCCCCCC1CC1C(C)CCCCCCCCCCCCCCCC[C@H](O)[C@@H](C)CCCCCCCCCCCCCCCCCC; InChIKey YTDPGVZFXDDCKQ-BCHPWMMUSA-M; synonyms hydroxy-trans-mycolic acid (M. tuberculosis); MetaCyc CPD-19458
rhizocticin D (cpd33883): formula C17H33N6O7P, charge 0, mass 464.457; SMILES CC(C)C[C@H]([NH3+])C(=O)N[C@@H](CCC[NH+]=C(N)N)C(=O)N[C@@H](/C=C\CP(=O)([O-])O)C(=O)[O-]; InChIKey CJJARRUKCLRYDP-DCRFLDTMSA-N; MetaCyc CPD-16813
guanosine 3',5'-bis(dihydrogen phosphate) (cpd33885): formula C10H11N5O11P2, charge -4; SMILES Nc1nc2c(ncn2[C@@H]2O[C@H](COP(=O)([O-])[O-])[C@@H](OP(=O)([O-])[O-])[C@H]2O)c(=O)[nH]1; InChIKey XYVNHPYNSPGYLI-UUOKFMHZSA-J; synonyms guanosine 3',5'-bisphosphate; guanosine 3'-phosphate 5'-phosphate; guanosine 5'-phosphate,3'-phosphate; pGp; MetaCyc CPD0-2634; reaction: 2 H2O + Guanosine 3',5'-bis(diphosphate) => 2 Phosphate + 3 H+ + guanosine 3',5'-bis(dihydrogen phosphate) (rxn44996)
3-(2-furanylmethyl)-3,7-dihydro-1,8-dimethyl-1H-purine-2,6-dione (cpd33886): formula C12H12N4O3, charge 0, mass 260.252; SMILES Cc1nc2c(=O)n(C)c(=O)n(Cc3ccco3)c2[nH]1; InChIKey KGQZGCIVHYLPBH-UHFFFAOYSA-N; synonyms 3-furfuryl-1,8-dimethylxanthine; furafylline; MetaCyc CPD-20536
(+)-3'-methyltaxifolin (cpd33887): formula C16H14O7, charge 0, mass 317.274; SMILES COc1cc([C@H]2Oc3cc(O)cc(O)c3C(=O)[C@@H]2O)ccc1O; InChIKey JWYULKXTGMJKKM-JKSUJKDBSA-N; MetaCyc CPD-21289; reaction: S-Adenosyl-L-methionine + Taxifolin <=> S-Adenosyl-homocysteine + H+ + (+)-3'-methyltaxifolin (rxn44649)
3-amino-5-methylhexanoyl-CoA (cpd33889): formula C28H46N8O17P3S, charge -3, mass 891.696; SMILES CC(C)CC([NH3+])CC(=O)SCCNC(=O)CCNC(=O)[C@H](O)C(C)(C)COP(=O)([O-])OP(=O)([O-])OC[C@H]1O[C@@H](n2cnc3c(N)ncnc32)[C@H](O)[C@@H]1OP(=O)([O-])[O-]; InChIKey WARUUWYLOUYHGR-FPVIQYCMSA-K; MetaCyc CPD-19831
3beta-hydroxy-chol-5-en-24-oyl-CoA (cpd33892): formula C45H68N7O18P3S, charge -4, mass 1120.05; SMILES C[C@H](CCC(=O)SCCNC(=O)CCNC(=O)[C@H](O)C(C)(C)COP(=O)([O-])OP(=O)([O-])OC[C@H]1O[C@@H](n2cnc3c(N)ncnc32)[C@H](O)[C@@H]1OP(=O)([O-])[O-])[C@H]1CC[C@H]2[C@@H]3CC=C4C[C@@H](O)CC[C@]4(C)[C@H]3CC[C@]12C; InChIKey DKELDRAQTZYGEK-IOUXELQFSA-J; synonyms 3beta-hydroxy-chol-5-ene-24-oyl-CoA; 3beta-hydroxychol-5-en-24-oyl-coenzyme A(4-); MetaCyc CPD-16465; ChEBI 86018; reaction: Sulfur-Acceptors + 3beta-hydroxy-chol-5-en-24-oyl-CoA <=> 2 H+ + Donor-H2 + 3beta-hydroxy-chol-5,22-dien-24-oyl-CoA (rxn52255)
Gly-Ile (cpd33893): formula C8H16N2O3, charge 0, mass 188.226; SMILES CC[C@H](C)[C@H](NC(=O)C[NH3+])C(=O)[O-]; InChIKey KGVHCTWYMPWEGN-FSPLSTOPSA-N; synonyms glycyl-L-isoleucine; MetaCyc CPD-20343
CDP-1-myristoyl-2-palmitoleoylglycerol (cpd33894): formula C42H73N3O15P2, charge -2, mass 921.997; SMILES CCCCCC/C=C\CCCCCCCC(=O)O[C@H](COC(=O)CCCCCCCCCCCCC)COP(=O)([O-])OP(=O)([O-])OC[C@H]1O[C@@H](n2ccc(N)nc2=O)[C@H](O)[C@@H]1O; InChIKey IEQRVXJXFRABNB-SWSSVWPPSA-L; MetaCyc CPD-18387
polymyxin A (cpd33895): formula C51H101N16O14, charge 5, mass 1162.458; SMILES CCC(C)CCCCC(=O)N[C@@H](CC[NH3+])C(=O)N[C@H](C(=O)N[C@H](CC[NH3+])C(=O)N[C@H]1CCNC(=O)[C@H](C(C)O)NC(=O)[C@H](CC[NH3+])NC(=O)[C@H](CC[NH3+])NC(=O)[C@H](C(C)O)NC(=O)[C@@H](CC(C)C)NC(=O)[C@H](CC[NH3+])NC1=O)C(C)O; InChIKey XRBFWBMDMQIAQF-QWWKCOAGSA-S; MetaCyc CPD-16444; reaction: 10 ATP + L-Leucine + 3 L-Threonine + 6 L-2,4-Diaminobutyrate + 6-methyloctanoyl-CoA => CoA + 10 PPi + 10 AMP + 11 H+ + polymyxin A (rxn46722)
1,2-dipalmitoyl-3'-O-(L-lysyl)-phosphatidylglycerol (cpd33899): formula C44H88N2O11P, charge 1, mass 852.16; SMILES CCCCCCCCCCCCCCCC(=O)OC[C@H](COP(=O)([O-])OC[C@@H](O)COC(=O)[C@@H]([NH3+])CCCC[NH3+])OC(=O)CCCCCCCCCCCCCCC; InChIKey IKYFVWXVCARWQS-HMVVSKLPSA-O; MetaCyc CPD-18815
apicidin F (cpd33902): formula C35H42N5O7, charge -1, mass 644.746; SMILES COn1cc(C[C@@H]2NC(=O)[C@H](CCCCCC(=O)[O-])NC(=O)[C@H]3CCCCN3C(=O)[C@H](Cc3ccccc3)NC2=O)c2ccccc21; InChIKey NTAHFSRRNUUVIN-VNDOHOEKSA-M; MetaCyc CPD-17958; reaction: CPD-17990 <=> ACP + apicidin F (rxn44528)
3-(4-sulfophenyl)butanoate (cpd33903): formula C10H10O5S, charge -2, mass 242.246; SMILES CC(CC(=O)[O-])c1ccc(S(=O)(=O)[O-])cc1; InChIKey MRXFSOHFNUZITK-UHFFFAOYSA-L; synonyms 3-(4-sulfophenyl)butyrate; MetaCyc CPD-16865; reaction: 4-acetylbenzenesulfonate => 3-(4-sulfophenyl)butanoate (rxn46680)